Decreased DNA methylation of FAM50B/PTCHD3
Key event 2309, AOP-Wiki

Level of organisation: Molecular
Downstream events: Elevated gene expression of FAM50B/PTCHD3; decreased, Intellectual Quotient

Part of:
- Decreased DNA methylation of FAM50B/PTCHD3 leading to IQ loss of children via PI3K-Akt pathway (AOP 569, as molecular initiating event)